Organism: Saccharomyces cerevisiae S288C
EC: 2.3.1.9

Function
Catalyzes the formation of acetoacetyl-CoA in the biosynthesis of mevalonate, an intermediate required for the biosynthesis of sterols and nonsterol isoprenoids.

Reactions catalysed
Acetyl-CoA <=> Coenzyme A + Acetoacetyl-CoA

Enzyme or complex: acetyl-CoA C-acetyltransferase (ERG10, UniProt P41338)